Reaction: 4 ATP (MNXM3) + 2 Phosphorylase b (MNXM4083) = 4 ADP (MNXM40333) + Phosphorylase a (MNXM5276)
Not balanced or not checked.
Compounds:
- ATP (MNXM3; chebi:30616), C10H12N5O13P3, charge -4, SMILES NC1=NC=NC2=C1N=CN2[C@@H]1O[C@H](COP(=O)([O-])OP(=O)([O-])OP(=O)([O-])[O-])[C@@H](O)[C@H]1O
- Phosphorylase b (MNXM4083; keggC:C02308)
- ADP (MNXM40333; chebi:456216), C10H12N5O10P2, charge -3, SMILES NC1=NC=NC2=C1N=CN2[C@@H]1O[C@H](COP(=O)([O-])OP(=O)([O-])[O-])[C@@H](O)[C@H]1O
- Phosphorylase a (MNXM5276; keggC:C02307)

The same reaction in each source database:
- KEGG: 4 ATP + 2 C02308 <=> 4 ADP + C02307
- ModelSEED: 4 ATP + 2 Phosphorylase b = 4 ADP + Phosphorylase a

Names: ATP:phosphorylase-b phosphotransferase; ATP:[glycogen phosphorylase] phosphotransferase; R00076; phosphorylase kinase
EC numbers: 2.7.11.19 (phosphorylase kinase)
Source identifiers: KEGG R00076, ModelSEED rxn14392
MetaNetX MNXR106377
